A compound

## Properties
- Formula: C9H10NO3PS
- Exact mass: 243.0119
- Mol weight: 243.22

## Classification
- Pesticides > Pesticides > Insecticides > Organophosphorus insecticides

This compound is Cyanophos.
KEGG compound C18397

## Cross-references
- CAS: 2636-26-2
- PubChem: 124489071
